Curated chemical-gene interactions, Comparative Toxicogenomics Database
Organism: Caenorhabditis elegans

The compound results in increased activity of promoter:
- cep-1, cyp-29A2, cyp-34A9, cyp-35A2, gpx-5, gst-1, gst-4, hsp-16.1, hsp-16.2, hsp-6, hsp-60, hsp-70, mtl-1, mtl-2, sod-4 (PMID 22037694)

The compound results in increased expression of mRNA:
- aip-1 (PMID 20351174)

Interactions in context:
- AIP-1 protein affects the susceptibility to the compound (PMID 20351174)
- [sodium arsenite results in increased abundance of the compound] which results in decreased expression of FDGT-1 mRNA (PMID 32142838)
- HMT-1 protein results in decreased susceptibility to the compound (PMID 20221439)
- [sodium arsenite results in increased abundance of the compound] which results in increased expression of SET-17 mRNA (PMID 32142838)
- [sodium arsenite results in increased abundance of the compound] which results in increased expression of SET-30 mRNA (PMID 32142838)
- [sodium arsenite results in increased abundance of the compound] which results in decreased expression of SPR-5 mRNA (PMID 32142838)

Effects on cell and tissue processes:
- [arsenite results in increased abundance of the compound] which results in increased histone H3-K4 dimethylation, in Body Regions (PMID 32142838)
- [[arsenite results in increased abundance of the compound] which results in increased histone H3-K4 dimethylation] which results in decreased expression of FDGT-1 mRNA, in Body Regions (PMID 32142838)
- [[arsenite results in increased abundance of the compound] which affects metabolic process] which results in decreased abundance of Glucose-6-Phosphate, in Body Regions (PMID 32142838)
- [[arsenite results in increased abundance of the compound] which affects metabolic process] which results in increased abundance of Glucose, in Body Regions (PMID 32142838)
- [sodium arsenite results in increased abundance of the compound] which affects metabolic process, in Body Regions (PMID 32142838)

Compound: Arsenic (MeSH D001151)
